Organism: Bacillus cereus (strain B4264)

Sub-pathway: L-leucine from 3-methyl-2-oxobutanoate
Step 2 of 4: 3-isopropylmalate dehydratase large subunit, gene leuC (BCB4264_A1455), UniProt B7HHF7, EC 4.2.1.33
  (2R,3S)-3-isopropylmalate = (2S)-2-isopropylmalate [RHEA:32287]
  Cofactors: [4Fe-4S] cluster
  Function: Catalyzes the isomerization between 2-isopropylmalate and 3-isopropylmalate, via the formation of 2-isopropylmaleate.
  Evidence for the pathway: by sequence model
Step 2 of 4: 3-isopropylmalate dehydratase small subunit, gene leuD (BCB4264_A1456), UniProt B7HHF8, EC 4.2.1.33
  (2R,3S)-3-isopropylmalate = (2S)-2-isopropylmalate [RHEA:32287]
  Evidence for the pathway: by sequence model

Pathway: L-leucine biosynthesis (amino-acid biosynthesis) in Bacillus cereus (strain B4264).
